HACL1 (2-hydroxyacyl-CoA lyase 1, Q9UJ83), Homo sapiens
=======================================================

Lipid metabolism enzyme curated in SwissLipids (SLP:000001015). Curated reactions: 2.

1. 2-hydroxy-3-methylhexadecanoyl-CoA => formyl-CoA + 2-methylpentadecanal (RHEA:25380)
2. 1 2-hydroxyoctadecanoyl-CoA => 1 heptadecanal + 1 formyl-CoA (RHEA:55197)